Text mining of the figure suggests these Homo sapiens genes: TLR3, MAVS, TBK1, IRF3, CGAS, IFI16, DDX41, JAK1, STAT2, STAT1, IFNAR1, IFNAR2, TYK2, IRF9, IRF7, ADAR
Text mining of the figure suggests these Mus musculus genes: Tlr3, Mavs, Tbk1, Irf3, Cgas, Ddx41, Jak1, Stat2, Stat1, Ifnar1, Ifnar2, Tyk2, Irf9, Irf7, Adar

Caption: Diagram of the type I IFN pathway [modified from ()].
Paper: Role of Hypoxia in the Interferon Response. Esther Arnaiz, et al. Front Immunol. 2022;13:821816. PMC8895238, F1
Pathway figure: Hypoxia in the Interferon Response
